3-hydroxybutyryl-CoA dehydratase
Rhea reaction RHEA:17849

Enzyme classification: EC 4.2.1.55, 3-hydroxybutyryl-CoA dehydratase
Equation: (3R)-3-hydroxybutanoyl-CoA = (2E)-butenoyl-CoA + H2O
Left side:
- (3R)-3-hydroxybutanoyl-CoA [(R)-3-hydroxybutanoyl-CoA(4−)]: CHEBI:57315; formula C25H38N7O18P3S, charge -4; SMILES C[C@@H](O)CC(=O)SCCNC(=O)CCNC(=O)[C@H](O)C(C)(C)COP(=O)([O-])OP(=O)([O-])OC[C@H]1O[C@@H](n2cnc3c(N)ncnc32)[C@H](O)[C@@H]1OP(=O)([O-])[O-]
Right side:
- (2E)-butenoyl-CoA [crotonoyl-CoA(4−)]: CHEBI:57332; formula C25H36N7O17P3S, charge -4; SMILES C/C=C/C(=O)SCCNC(=O)CCNC(=O)[C@H](O)C(C)(C)COP(=O)([O-])OP(=O)([O-])OC[C@H]1O[C@@H](n2cnc3c(N)ncnc32)[C@H](O)[C@@H]1OP(=O)([O-])[O-]
- H2O [water]: CHEBI:15377; formula H2O, charge 0; SMILES O
Reaction SMILES (left to right): C[C@@H](O)CC(=O)SCCNC(=O)CCNC(=O)[C@H](O)C(C)(C)COP(=O)([O-])OP(=O)([O-])OC[C@H]1O[C@@H](N2C=NC3=C2N=CN=C3N)[C@H](O)[C@@H]1OP(=O)([O-])[O-]>>C/C=C/C(=O)SCCNC(=O)CCNC(=O)[C@H](O)C(C)(C)COP(=O)([O-])OP(=O)([O-])OC[C@H]1O[C@@H](N2C=NC3=C2N=CN=C3N)[C@H](O)[C@@H]1OP(=O)([O-])[O-].[H]O[H]
Status: approved, chemically balanced.
Gene Ontology function: GO:0120092 (2E)-butenoyl-CoA hydratase activity
Cross-references: EcoCyc 3-HYDROXBUTYRYL-COA-DEHYDRATASE-RXN; MetaCyc 3-HYDROXBUTYRYL-COA-DEHYDRATASE-RXN; KEGG R03027
Specific form of: a (3R)-3-hydroxyacyl-CoA = a (2E)-enoyl-CoA + H2O (RHEA:26526); 3-hydroxybutanoyl-CoA = (2E)-butenoyl-CoA + H2O (RHEA:45584)

Enzymes curated in Swiss-Prot (3 proteins, 2 organisms):
- Mycobacterium tuberculosis (strain ATCC 25618 / H37Rv): htdX, 3-hydroxyacyl-thioester dehydratase X (O53664; experimental; PMID:20511508); htdZ, 3-hydroxyacyl-thioester dehydratase Z (P9WNP3; experimental; PMID:16963641, PMID:18375556)
- Methylorubrum extorquens (strain ATCC 14718 / DSM 1338 / JCM 2805 / NCIMB 9133 / AM1) (Methylobacterium extorquens): croR, 3-hydroxybutyryl-CoA dehydratase (C5AZ74; physiological direction left-to-right; curator inference; PMID:11872727)

Literature: PMID:5808333, PMID:11872727, PMID:18375556, PMID:20511508, PMID:16963641
